Pathway figure: TRPV4-induced Müller cell gliosis and TNFA elevation-mediated retinal ganglion cell apoptosis in glaucomatous rats via JAK2/STAT3/NFKB pathway
Paper: TRPV4-induced Müller cell gliosis and TNF-α elevation-mediated retinal ganglion cell apoptosis in glaucomatous rats via JAK2/STAT3/NF-κB pathway. Qian Li, et al. J Neuroinflammation. 2021;18:271. PMC8596927, F12
Possible Homo sapiens genes, matched automatically to the figure's text: TRPV4, JAK2, STAT3, GFAP

Caption: Schematic diagram showing the signaling pathway involved in TRPV4 activation-mediated TNF-α production in Müller cells and RGC apoptosis in COH retinas. NF-κB nuclear factor-kappa B, TNF-α tumor necrosis factor-α, TNFR1 TNF receptor 1
